(Gal)6 (GalNAc)1 (GlcNAc)5 (Neu5Ac)1 (S)4
KEGG glycan G04601

## Properties
- Mass: 2821.6
- Composition: (Gal)6 (GalNAc)1 (GlcNAc)5 (Neu5Ac)1 (S)4

## Cross-references
- CCSD
- GlyTouCan: G33101CG
- JCGGDB: JCGG-STR011077
